A compound

Properties
* Formula: C10H9NOS
* Exact mass: 191.0405
* Mol weight: 191.25

Name of this compound: Brassicanal A
KEGG compound C11048

Cross-references
* PubChem: 13230
* KNApSAcK: C00027107
* NIKKAJI: J423.305K
